MNXR197931: S-adenosyl-L-methionine:6-O-methylnorlaudanosoline 5'-O-methyltransferase

Reaction: S-adenosyl-L-homocysteine (MNXM1102167) + nororientaline (MNXM1371624) = S-adenosyl-L-methionine (MNXM1363767) + (S)-6-O-methylnorlaudanosoline (MNXM2340)
Mass and charge balanced.
Compounds:
- S-adenosyl-L-homocysteine (MNXM1102167; chebi:57856), C14H20N6O5S, charge 0, SMILES NC1=NC=NC2=C1N=CN2[C@@H]1O[C@H](CSCC[C@H]([NH3+])C(=O)[O-])[C@@H](O)[C@H]1O
- nororientaline (MNXM1371624; chebi:57996), C18H22NO4, charge 1, SMILES COC1=CC(CC2[NH2+]CCC3=CC(OC)=C(O)C=C32)=CC=C1O
- S-adenosyl-L-methionine (MNXM1363767; chebi:59789), C15H23N6O5S, charge 1, SMILES C[S+](CC[C@H]([NH3+])C(=O)[O-])C[C@H]1O[C@@H](N2C=NC3=C2N=CN=C3N)[C@H](O)[C@@H]1O
- (S)-6-O-methylnorlaudanosoline (MNXM2340; chebi:27460), C17H19NO4, charge 0, SMILES COC1=C(O)C=C2C(=C1)CCN[C@H]2CC1=CC(O)=C(O)C=C1
EC numbers: 2.1.1.121 (6-O-methylnorlaudanosoline 5'-O-methyltransferase)

The same reaction in each source database:
- KEGG R04714 (S-adenosyl-L-methionine:6-O-methylnorlaudanosoline 5'-O-methyltransferase): S-Adenosyl-L-methionine + 6-O-Methylnorlaudanosoline <=> S-Adenosyl-L-homocysteine + Nororientaline + H+
- Rhea 11892: 6-O-methylnorlaudanosoline + S-adenosyl-L-methionine = nororientaline + S-adenosyl-L-homocysteine + H(+)
- ModelSEED rxn03227 (S-Adenosyl-L-methionine:6-O-methylnorlaudanosoline 5'-O-methyltransferase; 5'-O-methyltransferase; 6-O-methylnorlaudanosoline 5'-O-methyltransferase; R04714; S-Adenosyl-L-methionine:6-O-methylnorlaudanosoline; S-adenosyl-L-methionine:6-O-methylnorlaudanosoline 5'-O-methyltransferase): S-Adenosyl-L-methionine + 6-O-Methylnorlaudanosoline = S-Adenosyl-homocysteine + H+ + Nororientaline
